4-oxo-2-nonenal
Mus musculus, Comparative Toxicogenomics Database, MeSH C403894

Interactions in context:
- 2,6-di-tert-butyl-4-methylene-2,5-cyclohexadienone inhibits the reaction [CBR2 protein results in increased reduction of 4-oxo-2-nonenal] (PMID 18597497)
- CBR2 protein results in increased reduction of 4-oxo-2-nonenal (PMID 18597497)
